Causal activity model. Organism: Danio rerio.

1. activity of mttp [direct assay: PMID 17924655]
   part of: lipid transport [PMID 17924655]
2. triglyceride transfer activity, enabled by mttp [direct assay: PMID 17924655]
Other statements:
- mttp (located in endoplasmic reticulum) [direct assay: PMID 17924655]

Gene products: mttp

Model: triglyceride transfer activity enabled by mttp Drer